Organism: Homo sapiens

Regulation collected from pathway and interaction resources:
1. DAG1 (Dystroglycan 1) acts on [this gene product] [Baccin2019; PMID 7925941]
2. Signalling regulators without a cited paper, each activates [this gene product]: CASP3, CASP7, EGF, EGFR, PRKCA [Wang]
3. E2F4 (Transcription factor E2F4) regulates transcription of [this gene product] [HTRIdb; PMID 17531812]
4. HOXC10 (Homeobox protein Hox-C10) induces transcription of [this gene product] [GOA, SIGNOR; PMID 10835276]
5. HOXC13 (Homeobox protein Hox-C13) induces transcription of [this gene product] [SIGNOR; PMID 10835276]
6. MYC (Myc proto-oncogene protein) induces transcription of [this gene product] [DoRothEA-A, HTRI, HTRIdb, RegNetwork, TRED, DoRothEA confidence A; PMID 12695333]
7. Binding partners, no direction known: LAMA2 [NetPath, Wang; PMID 7721947]; LAMA5 [NetPath, Wang; PMID 10671376]; LAMC1 [NetPath, Wang; PMID 10671376, 7721947]; PLEKHA5 [SPIKE; PMID 20936779]

Intercellular roles and location: adhesion, ecm, extracellular, intracellular, ligand, matrix adhesion, secreted
NetPath pathways: Alpha6 Beta4 Integrin

Target: LAMB2
Identifier: P55268
Protein name: Laminin subunit beta-2